Pathway figure: Salicylic Acid Biosynthesis and Metabolism: A Divergent Pathway for Plants and Bacteria
Paper: Salicylic Acid Biosynthesis and Metabolism: A Divergent Pathway for Plants and Bacteria. Awdhesh Kumar Mishra, et al. Biomolecules. 2021 May;11(5):705. PMC8150894, F1

Caption: Salicylic acid biosynthesis in plants. Plants possess two pathways (ICS and PAL) and both start from chorisimic acid. In the ICS pathway isochorismate requires two additional genes, named EDS5 and PSB3. The EDS5-encoding enzyme exports isochorismate from the plastid to the cytosol. Further, isochorismate attached to glutamic acid with the help of PBS3 (encoding cytosolic amidotransferase), consequently leads to the formation of an unstable compound, isochorismate-9-glutamate. The non-enzymatic decomposition of isochorismate-9-glutamate then yields salicylate and 2-hydroxy-acryloyl-N-glutamate as final products. The PAL pathway includes the amino acid, phenylalanine as an intermediate compound and comprises multiple sequential enzymatic steps, indicated by several arrows. SA may exist in various modified functional forms, for instance, SAG/SGE, MeSA, 2,3-DHBA. Abbreviation: EDS5 (enhanced disease susceptibility 5), EPS1 (enhanced Pseudomonas susceptibility 1), PBS3 (avrPphB susceptible 3), SAG (SA glucoside), SGE (SA glucose ester), MeSA (methyl salicylate), 2,3-DHBA (2,3-dihydroxybenzoic acid), MT (methyltransferases), UDP-GST (uridine diphosphate glucose-glycosyltransferase) S3H (SA 3-hydroxylase).
